Data on one enzyme class from the literature (BRENDA) (part 2 of 2)
Reaction: trans,octacis-decaprenylphospho-beta-D-ribofuranose + FAD = trans,octacis-decaprenylphospho-beta-D-erythro-pentofuranosid-2-ulose + FADH2
IC50 in Mycobacterium tuberculosis: 0.00012 mM for (5-chloro-1-methyl-1H-pyrazol-4-yl)(3-endo-3-((5-fluoro-1H-indazol-3-yl)amino)-8-azabicyclo[3.2.1]oct-8-yl)methanone (at pH 8.5 and 25°C) [Naik 2014]; 0.00013 mM for (5-chloro-1-methyl-1H-pyrazol-4-yl)(4-((5-fluoro-1H-indazol-3-yl)amino)piperidin-1-yl)methanone (at pH 8.5 and 25°C) [Naik 2014]; 0.00014 mM for 4-((1-((5-chloro-1-methyl-1H-pyrazol-4-yl)carbonyl)piperidin-4-yl)amino)-1-methylquinolin-2(1H)-one (at pH 8.5 and 25°C) [Naik 2014]; 0.000183 mM for 8-((3-endo-8-((4,5-dimethyl-1,2-oxazol-3-yl)carbonyl)-8-azabicyclo[3.2.1]oct-3-yl)amino)-5-methylpyrido[2,3-b]pyrazin-6(5H)-one (at pH 8.5 and 25°C) [Naik 2014]; 0.00021 mM for 4-((1-((1,5-dimethyl-1H-pyrazol-4-yl)carbonyl)piperidin-4-yl)-amino)quinolin-2(1H)-one (at pH 8.5 and 25°C) [Naik 2014]; 0.0018 mM for 4-((1-((5-chloro-1-methyl-1H-pyrazol-4-yl)carbonyl)azetidin-3-yl)amino)quinolin-2(1H)-one (at pH 8.5 and 25°C) [Naik 2014]; 0.0022 mM for 4-((1-((1-methyl-1H-pyrazol-4-yl)carbonyl)piperidin-4-yl)amino)-quinolin-2(1H)-one (at pH 8.5 and 25°C) [Naik 2014]; 0.003 mM for 4-((1-((5-chloro-1-methyl-1H-pyrazol-4-yl)carbonyl)piperidin-4-yl)amino)-6-phenylpyridin-2(1H)-one (at pH 8.5 and 25°C) [Naik 2014]; 0.0047 mM for 4-((1-((5-chloro-1-methyl-1H-pyrazol-4-yl)carbonyl)pyrrolidin-3-yl)amino)quinolin-2(1H)-one (at pH 8.5 and 25°C) [Naik 2014]; 0.007 mM for 4-((1-((5-chloro-1-isopropyl-1H-pyrazol-4-yl)carbonyl)piperidin-4-yl)amino)quinolin-2(1H)-one (at pH 8.5 and 25°C) [Naik 2014]; 0.008 mM for 4-((1-((5-chloro-1-methyl-1H-pyrazol-4-yl)carbonyl)piperidin-4-yl)oxy)quinolin-2(1H)-one (at pH 8.5 and 25°C) [Naik 2014]; 0.01 mM for (5-chloro-1-methyl-1H-pyrazol-4-yl)(4-(cinnolin-4-ylamino)-piperidin-1-yl)methanone (IC50 above 0.01 mM, at pH 8.5 and 25°C) [Naik 2014]; 0.01 mM for 4-(((2S,4S)-1-((5-chloro-1-methyl-1H-pyrazol-4-yl)carbonyl)-2-methylpiperidin-4-yl)amino)quinolin-2(1H)-one (IC50 above 0.01 mM, at pH 8.5 and 25°C) [Naik 2014]; 0.018 mM for 4-((1-((5-chloro-1-methyl-1H-pyrazol-4-yl)carbonyl)piperidin-4-yl)methylamino)quinolin-2(1H)-one (at pH 8.5 and 25°C) [Naik 2014]; 0.043 mM for 4-(((1R,3S,5S)-8-((5-chloro-1-methyl-1H-pyrazol-4-yl)carbonyl)-8-azabicyclo[3.2.1]octan-3-yl)amino)-6-fluoroquinolin-2(1H)-one (at pH 8.5 and 25°C) [Naik 2014]; 0.078 mM for (5-chloro-1-methyl-1H-pyrazol-4-yl)(4-((2-methoxyquinolin-4-yl)amino)piperidin-1-yl)methanone (at pH 8.5 and 25°C) [Naik 2014]; 0.1 mM for 4-((1-((5-chloro-1-methyl-1H-pyrazol-4-yl)carbonyl)piperidin-4-yl)amino)-1-ethylquinolin-2(1H)-one (IC50 above 0.1 mM, at pH 8.5 and 25°C) [Naik 2014]
Function in Mycobacterium tuberculosis: physiological function (decaprenylphosphoryl-D-arabinofuranose is synthesized by the following sequence of events: 5-phosphoribose 1-diphosphate is transferred to a decaprenyl-phosphate molecule to form decaprenylphosphoryl-beta-D-5-phosphoribose. Decaprenylphosphoryl-beta-D-5-phosphoribose is dephosphorylated to form decaprenylphosphoryl-beta-D-ribose. The hydroxyl group at the 2 position of the ribose is oxidized and is likely to form decaprenylphosphoryl-2-keto-beta-D-erythro-pentofuranose. Decaprenylphosphoryl-2-keto-beta-D-erythro-pentofuranose is reduced to form decaprenylphosphoryl-beta-D-arabinofuranose. Thus, the epimerization of the ribosyl to an arabinosyl residue occurs at the lipid-linked level) [Mikusova 2005]
Variants in Mycobacterium tuberculosis: C387G (mutation confers resistance to 1-methyl-2,4,7-trinitroxanthone and to 3-nitro-N-[(1R)-1-phenylethyl]-5-(trifluoromethyl)benzamide) [Trefzer 2010]; C387S (mutation confers resistance to 1-methyl-2,4,7-trinitroxanthone and to 3-nitro-N-[(1R)-1-phenylethyl]-5-(trifluoromethyl)benzamide) [Trefzer 2010]; C387A (the mutation confers resistance to benzothiazinones) [Foo 2016]; C387G (the mutation confers resistance to benzothiazinones and reduces the overall catalytic efficiency by about 4fold compared to the wild type enzyme) [Foo 2016]; C387N (the mutation confers resistance to benzothiazinones and reduces the overall catalytic efficiency by about 4fold compared to the wild type enzyme) [Foo 2016]; C387S (the mutation confers resistance to benzothiazinones) [Foo 2016]; C387T (the mutation confers resistance to benzothiazinones) [Foo 2016]
Crystal structure in Mycobacterium tuberculosis: different crystal forms of ligand-free enzyme reveal considerable levels of structural flexibility of two surface loops that seem to govern accessibility of the active site. Structures of complexes with the benzothiazinone-derived nitroso derivative 3-nitroso-N-[(1R)-1-phenylethyl]-5-(trifluoromethyl)benzamide reveal that inhibitor binding includes a covalent link to conserved Cys387, and reveal a trifluoromethyl group as a second key determinant of interaction with the enzyme. A noncovalent complex is formed between the enzyme and 3-nitro-N-[(1R)-1-phenylethyl]-5-(trifluoromethyl)benzamide, which is structurally identical to 3-nitroso-N-[(1R)-1-phenylethyl]-5-(trifluoromethyl)benzamide except for an inert nitro group replacing the reactive nitroso group. Binding of benzothiazinone-class inhibitors to the enzyme is not strictly dependent on formation of the covalent link to Cys387 [Batt 2012]; crystals are grown from a mixture of ethyl acetate/heptane by slow evaporation [Rogacki 2018]
Cloning in Mycobacterium tuberculosis: expression in Escherichia coli [Batt 2012]; expressed in Mycobacterium bovis strain BCG [Batt 2015]; expressed in Escherichia coli BL21(DE3) cells [Foo 2016]
Application in Mycobacterium tuberculosis: analysis (developed of an assay method based on the visualization of mycobacterium replication within host cells and application for the search of compounds that are able to chase the pathogen from its hideout) [Christophe 2009]
Natural substrates and products in Mycolicibacterium smegmatis: trans,octacis-decaprenylphospho-beta-D-ribofuranose + FAD -> trans,octacis-decaprenylphospho-beta-D-erythro-pentofuranosid-2-ulose + FADH2 [Panda 2014, Li 2013]
Substrates and products in Mycolicibacterium smegmatis: (2Z,6E)-farnesylphosphoryl-beta-D-ribofuranose + FAD -> (2Z,6E)-farnesylphosphoryl-D-beta-D-erythro-pentofuranosid-2-ulose + FADH2 (product: oxidation reaction calyzed by decaprenylphospho-beta-D-ribofuranose 2-oxidase DprE1) [Trefzer 2012]; decaprenylphosphoryl-beta-D-ribofuranose 2'-epimerase is constituted of decaprenylphospho-beta-D-ribofuranose 2-oxidase DprE1 and decaprenylphospho-beta-D-erythro-pentofuranosid-2-ulose 2-reductase DprE2 that together catalyze the epimerization of decaprenylphosphoryl-beta-D-ribofuranose to decaprenylphosphoryl-beta-D-arabinofuranose [Trefzer 2012]; trans,octacis-decaprenylphospho-beta-D-ribofuranose + FAD -> trans,octacis-decaprenylphospho-beta-D-erythro-pentofuranosid-2-ulose + FADH2 (product: oxidation reaction catalyzed by decaprenylphospho-beta-D-ribofuranose 2-oxidase DprE1) [Trefzer 2012]
Cofactors in Mycolicibacterium smegmatis: FAD [Trefzer 2012, Panda 2014, Li 2013]
Inhibitors (-) in Mycolicibacterium smegmatis: 2-[(2S)-2-methyl-1,4-dioxa-8-azaspiro[4.5]dec-8-yl]-8-nitro-6-(trifluoromethyl)-4H-1,3-benzothiazin-4-one (i.e. BTZ043, inhibits enzyme by formation of a semimercaptal) [Trefzer 2012]; benzothiazinone and dinitrobenzamide inhibitors target decaprenylphospho-beta-D-ribofuranose 2-oxidase DprE1. Several mutants showing high levels of dinitrobenzamide resistance, exhibit a mutation in residue Cys394 of DprE1 [Ribeiro 2011]; 1,3-dimethyl-5-((3-(trifluoromethyl)benzylamino)methyl)-1Hpyrazolo[3,4-b]pyridin-6(7H)-one [Panda 2014]; 1-(6-methoxy-3-methyl-1-phenyl-1H-pyrazolo[3,4-b]pyridin-5-yl)-N-(3-(trifluoromethyl)benzyl)methanamine [Panda 2014]; 2-[(2S)-2-methyl-1,4-dioxa-8-azaspiro[4.5]decan-8-yl]-8-nitro-6-(trifluoromethyl)-4H-1,3-benzothiazin-4-one (BTZ043) [Panda 2014]; 2-[4-(cyclohexylmethyl)piperazin-1-yl]-8-nitro-6-(trifluoromethyl)-4H-1,3-benzothiazin-4-one (PBTZ169) [Panda 2014]; 3,7-dimethyl-1-phenyl-5-((3-(trifluoromethyl)benzylamino)-methyl)-1H-pyrazolo[3,4-b]pyridin-6(7H)-one [Panda 2014]; 3-(((3-methyl-6-oxo-1-phenyl-6,7-dihydro-1H-pyrazolo[3,4-b]-pyridin-5-yl)methylamino)methyl)benzonitrile [Panda 2014]; 3-cyclopropyl-1-phenyl-5-(((6-(trifluoromethyl)pyridin-2-yl)-methylamino)methyl)-1H-pyrazolo[3,4-b]pyridin-6(7H)-one [Panda 2014]; 3-cyclopropyl-1-phenyl-5-((3-(trifluoromethyl)benzylamino)-methyl)-1H-pyrazolo[3,4-b]pyridin-6(7H)-one [Panda 2014]; 3-cyclopropyl-5-(((3-methyl-6-(trifluoromethyl)pyridin-2-yl)-methylamino)methyl)-1-phenyl-1H-pyrazolo[3,4-b]pyridin-6(7H)-one [Panda 2014]; 3-cyclopropyl-5-((2-fluoro-3-(trifluoromethyl)benzylamino)-methyl)-1-phenyl-1H-pyrazolo[3,4-b]pyridin-6(7H)-one [Panda 2014]; 3-cyclopropyl-5-((2-fluoro-5-(trifluoromethyl)benzylamino)-methyl)-1-phenyl-1H-pyrazolo[3,4-b]pyridin-6(7H)-one [Panda 2014]; 3-cyclopropyl-5-((2-methyl-5-(trifluoromethyl)benzylamino)-methyl)-1-phenyl-1H-pyrazolo[3,4-b]pyridin-6(7H)-one [Panda 2014]; 3-isopropyl-5-((2-methyl-5-(trifluoromethyl)benzylamino)-methyl)-1-phenyl-1H-pyrazolo[3,4-b]pyridin-6(7H)-one [Panda 2014]; 3-methyl-1-(pyridin-2-yl)-5-((3-(trifluoromethyl)benzylamino)-methyl)-1H-pyrazolo[3,4-b]pyridin-6(7H)-one [Panda 2014]; 3-methyl-1-p-tolyl-5-((3-(trifluoromethyl)benzylamino)methyl)-1H-pyrazolo[3,4-b]pyridin-6(7H)-one [Panda 2014]; 3-methyl-1-phenyl-5-((3-(trifluoromethyl)benzylamino)methyl)-1H-pyrazolo[3,4-b]pyridin-6(7H)-one [Panda 2014]; 3-methyl-1-phenyl-5-((7-(trifluoromethyl)-3,4-dihydroisoquinolin-2(1H)-yl)methyl)-1H-pyrazolo[3,4-b]pyridin-6(7H)-one [Panda 2014]
Inhibitors (-) in Mycolicibacterium smegmatis: 3-methyl-5-((2-methyl-5-(trifluoromethyl)benzylamino)methyl)-1-phenyl-1H-pyrazolo[3,4-b]pyridin-6(7H)-one [Panda 2014]; 3-methyl-5-((3-methylbenzylamino)methyl)-1-phenyl-1Hpyrazolo[3,4-b]pyridin-6(7H)-one [Panda 2014]; 3-methyl-5-((methyl(3-(trifluoromethyl)benzyl)amino)methyl)-1-phenyl-1H-pyrazolo[3,4-b]pyridin-6(7H)-one [Panda 2014]; 3-methyl-6-oxo-1-phenyl-N-(3-(trifluoromethyl)benzyl)-6,7-dihydro-1H-pyrazolo[3,4-b]pyridine-5-carboxamide [Panda 2014]; 5-((3,4-dimethylbenzylamino)methyl)-3-methyl-1-phenyl-1Hpyrazolo[3,4-b]pyridin-6(7H)-one [Panda 2014]; 5-((3-fluorobenzylamino)methyl)-3-methyl-1-phenyl-1Hpyrazolo[3,4-b]pyridin-6(7H)-one [Panda 2014]; 5-((benzylamino)methyl)-3-methyl-1-phenyl-1H-pyrazolo[3,4-b]-pyridin-6(7H)-one [Panda 2014]; ethyl {2-[(1,3-benzothiazole-2-carbonyl)amino]thiophene-3-carbonyl}carbamate (TCA1) [Panda 2014]; N-(2-fluoroethyl)-1-[(6-methoxy-5-methylpyrimidin-4-yl)methyl]-1H-pyrrolo[3,2-b]pyridine-3-carboxamide [Panda 2014]
IC50 in Mycolicibacterium smegmatis: 0.000005 mM for 3-cyclopropyl-5-((2-fluoro-3-(trifluoromethyl)benzylamino)-methyl)-1-phenyl-1H-pyrazolo[3,4-b]pyridin-6(7H)-one (pH and temperature not specified in the publication) [Panda 2014]; 0.000005 mM for 3-isopropyl-5-((2-methyl-5-(trifluoromethyl)benzylamino)-methyl)-1-phenyl-1H-pyrazolo[3,4-b]pyridin-6(7H)-one (pH and temperature not specified in the publication) [Panda 2014]; 0.000007 mM for 3-methyl-5-((2-methyl-5-(trifluoromethyl)benzylamino)methyl)-1-phenyl-1H-pyrazolo[3,4-b]pyridin-6(7H)-one (pH and temperature not specified in the publication) [Panda 2014]; 0.00001 mM for 3-cyclopropyl-5-(((3-methyl-6-(trifluoromethyl)pyridin-2-yl)-methylamino)methyl)-1-phenyl-1H-pyrazolo[3,4-b]pyridin-6(7H)-one (pH and temperature not specified in the publication) [Panda 2014]; 0.00001 mM for 3-cyclopropyl-5-((2-methyl-5-(trifluoromethyl)benzylamino)-methyl)-1-phenyl-1H-pyrazolo[3,4-b]pyridin-6(7H)-one (pH and temperature not specified in the publication) [Panda 2014]; 0.00004 mM for 3-cyclopropyl-1-phenyl-5-((3-(trifluoromethyl)benzylamino)-methyl)-1H-pyrazolo[3,4-b]pyridin-6(7H)-one (pH and temperature not specified in the publication) [Panda 2014]; 0.00006 mM for 3-methyl-5-((methyl(3-(trifluoromethyl)benzyl)amino)methyl)-1-phenyl-1H-pyrazolo[3,4-b]pyridin-6(7H)-one (pH and temperature not specified in the publication) [Panda 2014]; 0.00007 mM for 3-cyclopropyl-5-((2-fluoro-5-(trifluoromethyl)benzylamino)-methyl)-1-phenyl-1H-pyrazolo[3,4-b]pyridin-6(7H)-one (pH and temperature not specified in the publication) [Panda 2014]; 0.0004 mM for 3-methyl-1-phenyl-5-((3-(trifluoromethyl)benzylamino)methyl)-1H-pyrazolo[3,4-b]pyridin-6(7H)-one (pH and temperature not specified in the publication) [Panda 2014]; 0.0005 mM for 3-cyclopropyl-1-phenyl-5-(((6-(trifluoromethyl)pyridin-2-yl)-methylamino)methyl)-1H-pyrazolo[3,4-b]pyridin-6(7H)-one (pH and temperature not specified in the publication) [Panda 2014]; 0.0006 mM for 3-methyl-1-p-tolyl-5-((3-(trifluoromethyl)benzylamino)methyl)-1H-pyrazolo[3,4-b]pyridin-6(7H)-one (pH and temperature not specified in the publication) [Panda 2014]; 0.001 mM for 3-methyl-6-oxo-1-phenyl-N-(3-(trifluoromethyl)benzyl)-6,7-dihydro-1H-pyrazolo[3,4-b]pyridine-5-carboxamide (pH and temperature not specified in the publication) [Panda 2014]; 0.0012 mM for 5-((3,4-dimethylbenzylamino)methyl)-3-methyl-1-phenyl-1Hpyrazolo[3,4-b]pyridin-6(7H)-one (pH and temperature not specified in the publication) [Panda 2014]
IC50 in Mycolicibacterium smegmatis: 0.0014 mM for 5-((benzylamino)methyl)-3-methyl-1-phenyl-1H-pyrazolo[3,4-b]-pyridin-6(7H)-one (pH and temperature not specified in the publication) [Panda 2014]; 0.002 mM for 5-((3-fluorobenzylamino)methyl)-3-methyl-1-phenyl-1Hpyrazolo[3,4-b]pyridin-6(7H)-one (pH and temperature not specified in the publication) [Panda 2014]; 0.0026 mM for 3-(((3-methyl-6-oxo-1-phenyl-6,7-dihydro-1H-pyrazolo[3,4-b]-pyridin-5-yl)methylamino)methyl)benzonitrile (pH and temperature not specified in the publication) [Panda 2014]; 0.0028 mM for 3-methyl-5-((3-methylbenzylamino)methyl)-1-phenyl-1Hpyrazolo[3,4-b]pyridin-6(7H)-one (pH and temperature not specified in the publication) [Panda 2014]; 0.0062 mM for 3-methyl-1-phenyl-5-((7-(trifluoromethyl)-3,4-dihydroisoquinolin-2(1H)-yl)methyl)-1H-pyrazolo[3,4-b]pyridin-6(7H)-one (pH and temperature not specified in the publication) [Panda 2014]; 0.01 mM for 1-(6-methoxy-3-methyl-1-phenyl-1H-pyrazolo[3,4-b]pyridin-5-yl)-N-(3-(trifluoromethyl)benzyl)methanamine (IC50 above 0.01 mM, pH and temperature not specified in the publication) [Panda 2014]; 0.01 mM for 3,7-dimethyl-1-phenyl-5-((3-(trifluoromethyl)benzylamino)-methyl)-1H-pyrazolo[3,4-b]pyridin-6(7H)-one (IC50 above 0.01 mM, pH and temperature not specified in the publication) [Panda 2014]; 0.1 mM for 1,3-dimethyl-5-((3-(trifluoromethyl)benzylamino)methyl)-1Hpyrazolo[3,4-b]pyridin-6(7H)-one (IC50 above 0.1 mM, pH and temperature not specified in the publication) [Panda 2014]
Function in Mycolicibacterium smegmatis: physiological function (decaprenylphosphoryl-beta-D-ribofuranose 2'-epimerase is constituted of DprE1 and DprE2 that together catalyze the epimerization of decaprenylphosphoryl-beta-D-ribofuranose to decaprenylphosphoryl-beta-D-arabinofuranose) [Trefzer 2012]; physiological function (construction of a conditional gene knockout strain targeting the gene encoding subunit dprE1 of decaprenylphosphoribose 2' epimerase. The gene is essential for viability, results suggests that decaprenylphosphoryl arabinose synthesis is essential in mycobacteria, indicate a lack of redundancy in decaprenylphosphoryl arabinose synthesis and suggest that no alternative arabinose donors for cell wall biosynthesis exist) [Crellin 2011]
Variants in Mycolicibacterium smegmatis: C394G (benzothiazinone-resistant mutant, reduces benzothiazinones to inert metabolites while avoiding covalent inactivation) [Trefzer 2012]; C394S (benzothiazinone-resistant mutant, reduces benzothiazinones to inert metabolites while avoiding covalent inactivation) [Trefzer 2012]; isolation of mutant strains resistant to dinitrobenzamides. All mutants show cross-resistance to benzothiazinones and dinitrobenzamides, and all the mutant strains with a higher level of resistance to dinitrobenzamides have a substitution C394G of MSMEG_6382 gene encoding decaprenylphospho-?-D-ribofuranose 2-oxidase [Ribeiro 2011]
Subunits in Mycolicibacterium smegmatis: x * 44000, SDS-PAGE [Li 2013]
Molecular weight in Mycolicibacterium smegmatis: 44000 Da (x * 44000, SDS-PAGE) [Li 2013]
Crystal structure in Mycolicibacterium smegmatis: sitting drop vapor diffusion method, using 15-20% (v/v) isopropanol, 0.2 M sodium citrate pH 6.8, and 0.5% (w/v) N,N-dimethyldodecylamine-N-oxide [Li 2013]
Cloning in Mycolicibacterium smegmatis: expression in Escherichia coli [Trefzer 2012, Ribeiro 2011]; expressed in Escherichia coli BL21star cells [Li 2013]
Purification in Mycolicibacterium smegmatis: nickel-agarose affinity resin column chromatography [Li 2013]
Natural substrates and products in Mycobacterium tuberculosis H37Rv: trans,octacis-decaprenylphospho-beta-D-ribofuranose + O2 + FAD -> trans,octacis-decaprenylphospho-beta-D-erythro-pentofuranosid-2-ulose + H2O2 + FADH2 [Batt 2015]; trans,octacis-decaprenylphospho-beta-D-ribofuranose + FAD -> trans,octacis-decaprenylphospho-beta-D-erythro-pentofuranosid-2-ulose + FADH2 [Makarov 2015, Foo 2016, Panda 2014, Bhutani 2015]
Substrates and products in Mycobacterium tuberculosis H37Rv: decaprenylphospho-beta-D-ribofuranose 2-oxidase DprE1 and decaprenylphospho-beta-D-erythro-pentofuranosid-2-ulose 2-reductase DprE2 together catalyze the epimerization of decaprenylphosphoryl-beta-D-ribofuranose to decaprenylphosphoryl-beta-D-arabinofuranose. Neither protein individually is sufficient to support the activity [Mikusova 2005]; trans,octacis-decaprenylphospho-beta-D-ribofuranose + resazurin + FAD -> trans,octacis-decaprenylphospho-beta-D-erythro-pentofuranosid-2-ulose + resorufin + FADH2 [Batt 2015]
Natural substrates and products in Mycobacterium tuberculosis CDC 1551: trans,octacis-decaprenylphospho-beta-D-ribofuranose + FAD -> trans,octacis-decaprenylphospho-beta-D-erythro-pentofuranosid-2-ulose + FADH2 [Bhutani 2015]
Natural substrates and products in Mycolicibacterium smegmatis ATCC 700084: trans,octacis-decaprenylphospho-beta-D-ribofuranose + FAD -> trans,octacis-decaprenylphospho-beta-D-erythro-pentofuranosid-2-ulose + FADH2 [Li 2013]

Enzyme: EC 1.1.98.3: decaprenylphospho-beta-D-ribofuranose 2-dehydrogenase.
Names used in Mycobacterium tuberculosis: DprE1 [Trefzer 2010, Batt 2015, Makarov 2015, Foo 2016, Riccardi 2013, Landge 2015, Panda 2014, Naik 2014, Bhutani 2015, Rogacki 2018, Karabanovich 2019]; Rv3790 [Mikusova 2005, Panda 2014]; decaprenylphosphoryl-beta-D-ribose oxidase [Batt 2015, Foo 2016, Bhutani 2015]; decaprenylphosphoryl-beta-D-ribose 2'-oxidase [Makarov 2015, Landge 2015]; decaprenylphosphoryl-D-ribose oxidase [Riccardi 2013]; decaprenylphosphoryl-beta-D-ribose-2'-epimerase [Panda 2014]; decaprenylphosphoryl-beta-D-ribose 2'-epimerase [Naik 2014]; decaprenylphosphoryl-beta-D-ribofuranose 2'-oxidase [Karabanovich 2019]
Protein in Mycolicibacterium smegmatis: dprE1 (A0R607) [Trefzer 2012, Crellin 2011, Ribeiro 2011, Li 2013]; dprE1 (P9WJF1) [Panda 2014]
Names used in Mycolicibacterium smegmatis: DprE1 [Trefzer 2012, Panda 2014, Li 2013]; MSMEG_6382 [Trefzer 2012, Ribeiro 2011]; decaprenylphosphoryl-beta-D-ribose 2-epimerase [Crellin 2011]; DprE2 [Ribeiro 2011]; decaprenylphosphoryl-beta-D-ribose-2'-epimerase [Panda 2014]; Rv3790 [Panda 2014]; decaprenylphosphoryl-beta-D-ribose 2'-epimerase [Li 2013]
Protein in Mycobacterium tuberculosis H37Rv: dprE1 (P9WJF1) [Trefzer 2010, Christophe 2009, Batt 2012, Batt 2015, Makarov 2015, Foo 2016, Panda 2014, Bhutani 2015, Rogacki 2018, Karabanovich 2019]; dprE1 (P9WJF1) (Dpre1) [Mikusova 2005]
Protein in Mycobacterium tuberculosis CDC 1551: dprE1 (P9WJF0) [Bhutani 2015]
Protein in Mycolicibacterium smegmatis ATCC 700084: dprE1 (A0R607) [Li 2013]

References:
[Trefzer 2010] Trefzer, C.; Rengifo-Gonzalez, M.; Hinner, M.J.; Schneider, P.; Makarov, V.; Cole, S.T.; Johnsson, K. Benzothiazinones: prodrugs that covalently modify the decaprenylphosphoryl-beta-D-ribose 2-epimerase DprE1 of Mycobacterium tuberculosis (2010), J. Am. Chem. Soc., 132, 13663-13665.
[Trefzer 2012] Trefzer, C.; Skovierova, H.; Buroni, S.; Bobovska, A.; Nenci, S.; Molteni, E.; Pojer, F.; Pasca, M.; Makarov, V.; Cole, S.; Riccardi, G.; Mikusova, K.; Johnsson, K. Benzothiazinones are suicide inhibitors of mycobacterial decaprenylphosphoryl-beta-D-ribofuranose 2'-oxidase DprE1 (2012), J. Am. Chem. Soc., 134, 912-915.
[Mikusova 2005] Mikusova, K.; Huang, H.; Yagi, T.; Holsters, M.; Vereecke, D.; DHaeze, W.; Scherman, M.S.; Brennan, P.J.; McNeil, M.R.; Crick, D.C. Decaprenylphosphoryl arabinofuranose, the donor of the D-arabinofuranosyl residues of mycobacterial arabinan, is formed via a two-step epimerization of decaprenylphosphoryl ribose (2005), J. Bacteriol., 187, 8020-8025.
[Crellin 2011] Crellin, P.K.; Brammananth, R.; Coppel, R.L. Decaprenylphosphoryl-beta-D-ribose 2-epimerase, the target of benzothiazinones and dinitrobenzamides, is an essential enzyme in Mycobacterium smegmatis (2011), PLoS ONE, 6, e16869.
[Ribeiro 2011] Ribeiro, A.L.; Degiacomi, G.; Ewann, F.; Buroni, S.; Incandela, M.L.; Chiarelli, L.R.; Mori, G.; Kim, J.; Contreras-Dominguez, M.; Park, Y.S.; Han, S.J.; Brodin, P.; Valentini, G.; Rizzi, M.; Riccardi, G.; Pasca, M.R. Analogous mechanisms of resistance to benzothiazinones and dinitrobenzamides in Mycobacterium smegmatis (2011), PLoS ONE, 6, e26675.
[Christophe 2009] Christophe, T.; Jackson, M.; Hee, K.; Fenistein, D.; Contreras-Dominguez, M.; Kim, J.; Genovesio, A.; Carralot, J.; Ewann, F.; Kim, E.; Lee, S.; Kang, S.; Seo, M.; Eun, J.; Skovierova, H.; Pham, H.; Riccardi, G.; Youn, N.; Marsollier, L.; Kempf, M.; Jol High content screening identifies decaprenyl-phosphoribose 2'-epimerase as a target for intracellular antimycobacterial inhibitors (2009), PLoS Pathog., 5, e1000645.
[Batt 2012] Batt, S.M.; Jabeen, T.; Bhowruth, V.; Quill, L.; Lund, P.A.; Eggeling, L.; Alderwick, L.J.; Fuetterer, K.; Besra, G.S. Structural basis of inhibition of Mycobacterium tuberculosis DprE1 by benzothiazinone inhibitors (2012), Proc. Natl. Acad. Sci. USA, 109, 11354-11359.
[Batt 2015] Batt, S.M.; Cacho Izquierdo, M.; Castro Pichel, J.; Stubbs, C.J.; Vela-Glez Del Peral, L.; Perez-Herran, E.; Dhar, N.; Mouzon, B.; Rees, M.; Hutchinson, J.P.; Young, R.J.; McKinney, J.D.; Barros Aguirre, D.; Ballell, L.; Besra, G.S.; Argyrou, A. Whole cell target engagement identifies novel inhibitors of Mycobacterium tuberculosis decaprenylphosphoryl-beta-D-ribose oxidase (2015), ACS Infect. Dis., 1, 615-626.
[Makarov 2015] Makarov, V.; Neres, J.; Hartkoorn, R.C.; Ryabova, O.B.; Kazakova, E.; Sarkan, M.; Huszar, S.; Piton, J.; Kolly, G.S.; Vocat, A.; Conroy, T.M.; Mikusova, K.; Cole, S.T. The 8-pyrrole-benzothiazinones are noncovalent inhibitors of DprE1 from Mycobacterium tuberculosis (2015), Antimicrob. Agents Chemother., 59, 4446-4452.
[Foo 2016] Foo, C.S.; Lechartier, B.; Kolly, G.S.; Boy-Roettger, S.; Neres, J.; Rybniker, J.; Lupien, A.; Sala, C.; Piton, J.; Cole, S.T. Characterization of DprE1-mediated benzothiazinone resistance in Mycobacterium tuberculosis (2016), Antimicrob. Agents Chemother., 60, 6451-6459.
[Riccardi 2013] Riccardi, G.; Pasca, M.R.; Chiarelli, L.R.; Manina, G.; Mattevi, A.; Binda, C. The DprE1 enzyme, one of the most vulnerable targets of Mycobacterium tuberculosis (2013), Appl. Microbiol. Biotechnol., 97, 8841-8848.
[Landge 2015] Landge, S.; Mullick, A.B.; Nagalapur, K.; Neres, J.; Subbulakshmi, V.; Murugan, K.; Ghosh, A.; Sadler, C.; Fellows, M.D.; Humnabadkar, V.; Mahadevaswamy, J.; Vachaspati, P.; Sharma, S.; Kaur, P.; Mallya, M.; Rudrapatna, S.; Awasthy, D.; Sambandamurthy, V.K.; Pojer, F.; Cole, S.T.; Balganesh, T.S.; Ug, U.g.a. Discovery of benzothiazoles as antimycobacterial agents: Synthesis, structure-activity relationships and binding studies with Mycobacterium tuberculosis decaprenylphosphoryl-beta-D-ribose 2'-oxidase (2015), Bioorg. Med. Chem., 23, 7694-7710.
[Panda 2014] Panda, M.; Ramachandran, S.; Ramachandran, V.; Shirude, P.S.; Humnabadkar, V.; Nagalapur, K.; Sharma, S.; Kaur, P.; Guptha, S.; Narayan, A.; Mahadevaswamy, J.; Ambady, A.; Hegde, N.; Rudrapatna, S.S.; Hosagrahara, V.P.; Sambandamurthy, V.K.; Raichurkar, A. Discovery of pyrazolopyridones as a novel class of noncovalent DprE1 inhibitor with potent anti-mycobacterial activity (2014), J. Med. Chem., 57, 4761-4771.
[Naik 2014] Naik, M.; Humnabadkar, V.; Tantry, S.J.; Panda, M.; Narayan, A.; Guptha, S.; Panduga, V.; Manjrekar, P.; Jena, L.K.; Koushik, K.; Shanbhag, G.; Jatheendranath, S.; Manjunatha, M.R.; Gorai, G.; Bathula, C.; Rudrapatna, S.; Achar, V.; Sharma, S.; Ambady, A.; Hegde, N.; Mahadevaswamy, J.; Kaur, P.; Samb, S.a.m.b.a. 4-aminoquinolone piperidine amides: noncovalent inhibitors of DprE1 with long residence time and potent antimycobacterial activity (2014), J. Med. Chem., 57, 5419-5434.
[Bhutani 2015] Bhutani, I.; Loharch, S.; Gupta, P.; Madathil, R.; Parkesh, R. Structure, dynamics, and interaction of Mycobacterium tuberculosis (Mtb) DprE1 and DprE2 examined by molecular modeling, simulation, and electrostatic studies (2015), PLoS ONE, 10, e0119771.
[Li 2013] Li, H.; Jogl, G. Crystal structure of decaprenylphosphoryl-beta-D-ribose 2'-epimerase from Mycobacterium smegmatis (2013), Proteins, 81, 538-543.
[Rogacki 2018] Rogacki, M.K.; Pitta, E.; Balabon, O.; Huss, S.; Lopez-Roman, E.M.; Argyrou, A.; Blanco-Ruano, D.; Cacho, M.; Vande Velde, C.M.L.; Augustyns, K.; Ballell, L.; Barros, D.; Bates, R.H.; Cunningham, F.; Van der Veken, P. Identification and profiling of hydantoins-A novel class of potent antimycobacterial DprE1 inhibitors (2018), J. Med. Chem., 61, 11221-11249 .
[Karabanovich 2019] Karabanovich, G.; Dusek, J.; Savkova, K.; Pavlis, O.; Pavkova, I.; Korabecny, J.; Kucera, T.; Kocova Vlckova, H.; Huszar, S.; Konyarikova, Z.; Konecna, K.; JandOurek, O.; Stolaríkova, J.; Kordulakova, J.; Vavrova, K.; Pavek, P. Development of 3,5-dinitrophenyl-containing 1,2,4-triazoles and their trifluoromethyl analogues as highly efficient antitubercular agents inhibiting decaprenylphosphoryl-beta-D-ribofuranose 2'-oxidase (2019), J. Med. Chem., 62, 8115-8139 .